Organism: Synechococcus sp. (strain JA-2-3B'a(2-13)) (Cyanobacteria bacterium Yellowstone B-Prime)

Sub-pathway: L-methionine from L-homocysteine (MetE route)
Step 1 of 1: 5-methyltetrahydropteroyltriglutamate--homocysteine methyltransferase, gene metE (CYB_1886), UniProt Q2JKE8, EC 2.1.1.14
  5-methyltetrahydropteroyltri-L-glutamate + L-homocysteine = tetrahydropteroyltri-L-glutamate + L-methionine [RHEA:21196]
  Cofactors: Zn(2+)
  Function: Catalyzes the transfer of a methyl group from 5-methyltetrahydrofolate to homocysteine resulting in methionine formation.
  Evidence for the pathway: by sequence model

Pathway: L-methionine biosynthesis via de novo pathway (amino-acid biosynthesis) in Synechococcus sp. (strain JA-2-3B'a(2-13)) (Cyanobacteria bacterium Yellowstone B-Prime).
